Curated chemical-gene interactions, Comparative Toxicogenomics Database
Organism: Sus scrofa

The compound results in increased activity of protein:
- RYR1 (PMID 17641978)

Compound: carvacrol (MeSH C073316)
